MNXR200981: reaction in the MetaNetX namespace

Reaction: 1'-[1,2-di-(9Z-octadecenoyl)-sn-glycero-3-phospho]-3'-[1-(9Z-octadecenoyl)-2-(9Z,12Z-octadecadienoyl)-sn-glycero-3-phospho]-glycerol + 1-(9Z,12Z)-octadecadienoyl-sn-glycero-3-phosphocholine = 1'-[1,2-di-(9Z-octadecenoyl)-sn-glycero-3-phospho]-3'-[1-(9Z-octadecenoyl)-sn-glycero-3-phospho]-glycerol + 1,2-di-(9Z,12Z-octadecadienoyl)-sn-glycero-3-phosphocholine
Mass and charge balanced.
Compounds:
- 1'-[1,2-di-(9Z-octadecenoyl)-sn-glycero-3-phospho]-3'-[1-(9Z-octadecenoyl)-2-(9Z,12Z-octadecadienoyl)-sn-glycero-3-phospho]-glycerol (MNXM1105817; chebi:173223), C81H146O17P2, charge -2, SMILES CCCCC/C=C\C/C=C\CCCCCCCC(=O)O[C@H](COC(=O)CCCCCCC/C=C\CCCCCCCC)COP(=O)([O-])OCC(O)COP(=O)([O-])OC[C@@H](COC(=O)CCCCCCC/C=C\CCCCCCCC)OC(=O)CCCCCCC/C=C\CCCCCCCC
- 1-(9Z,12Z)-octadecadienoyl-sn-glycero-3-phosphocholine (MNXM1107799; chebi:28733), C26H50NO7P, charge 0, SMILES CCCCC/C=C\C/C=C\CCCCCCCC(=O)OC[C@@H](O)COP(=O)([O-])OCC[N+](C)(C)C
- 1'-[1,2-di-(9Z-octadecenoyl)-sn-glycero-3-phospho]-3'-[1-(9Z-octadecenoyl)-sn-glycero-3-phospho]-glycerol (MNXM146031; chebi:77259), C63H116O16P2, charge -2, SMILES CCCCCCCC/C=C\CCCCCCCC(=O)OC[C@@H](O)COP(=O)([O-])OCC(O)COP(=O)([O-])OC[C@@H](COC(=O)CCCCCCC/C=C\CCCCCCCC)OC(=O)CCCCCCC/C=C\CCCCCCCC
- 1,2-di-(9Z,12Z-octadecadienoyl)-sn-glycero-3-phosphocholine (MNXM6595; chebi:42027), C44H80NO8P, charge 0, SMILES CCCCC/C=C\C/C=C\CCCCCCCC(=O)OC[C@H](COP(=O)([O-])OCC[N+](C)(C)C)OC(=O)CCCCCCC/C=C\C/C=C\CCCCC

The same reaction in each source database:
- Rhea 67768: 1'-[1,2-di-(9Z-octadecenoyl)-sn-glycero-3-phospho]-3'-[1-(9Z-octadecenoyl)-2-(9Z,12Z-octadecadienoyl)-sn-glycero-3-phospho]-glycerol + 1-(9Z,12Z)-octadecadienoyl-sn-glycero-3-phosphocholine = 1,2-di-(9Z,12Z-octadecadienoyl)-sn-glycero-3-phosphocholine + 1'-[1,2-di-(9Z-octadecenoyl)-sn-glycero-3-phospho]-3'-[1-(9Z-octadecenoyl)-sn-glycero-3-phospho]-glycerol
